Pathway figure: Functional Mechanism of Ginsenoside Compound K on Tumor Growth and Metastasis
Paper: Functional Mechanism of Ginsenoside Compound K on Tumor Growth and Metastasis. Jinlong Liu, et al. Integr Cancer Ther. 2022;21:15347354221101203. PMC9152193, F2
Possible Homo sapiens genes, matched automatically to the figure's text: MAPK8, MAPK9, MAPK10, PRKAA1, PRKAA2, PRKAB1, PRKAB2, PRKAG1, PRKAG2, PRKAG3, MTOR, JUN, CAMK4, STAT3, TNF, PIK3CA, PIK3CB, PIK3CD, PIK3CG, PIK3R3, PIK3R4, PIK3R5, PIK3R6, PIK3R1, PIK3R2

Caption: The functional mechanism of CK on different tumors. CK induces apoptosis and autophagy in non-small cell lung cancer cells through activating AMPK/mTOR and JNK pathways. CK induces bladder cancer cell apoptosis through activation of p38mapk pathway mediated by reactive oxygen species (ROS). CK induces apoptosis of colon cancer cells through the activation of CAMK-IV/AMPK pathway. CK induces autophagy and apoptosis of human colon cancer cells through increasing the level of ROS and activating JNK signal. CK induces osteosarcoma cell apoptosis and inhibits its proliferation and invasion through inhibition of PI3K/mTOR/p70S6K1 pathway. CK induces apoptosis of human multiple myeloma cells through inhibiting JAK1/STAT3 signal. CK inhibits TNF-α-promoted colon cancer metastasis in mice through inhibiting NF-κB signaling. Blue lines demonstrate the promotion (→) or inhibition (⊣) roles of signal pathways. Green lines indicate the promotion (→) or inhibition (⊣) roles of CK.
